Etv3 (MGI:MGI:1350926)
GO-CAM causal activity model. Organism: Mus musculus.

Annotated activities:
- Etv3 acts causally upstream of or within negative regulation of transcription by RNA polymerase II [direct assay: PMID 12007404]
- Etv3 has protein binding; input Ddx20 [physical interaction: PMID 12007404]
Other statements:
- Etv3 (part of transcription repressor complex) [direct assay: PMID 12007404]